Pathway figure: Regulative mechanisms of brain SIRT1 in metabolic homeostasis
Paper: Brain SIRT1 Mediates Metabolic Homeostasis and Neuroprotection. Jing Xu, et al. Front Endocrinol (Lausanne). 2018;9:702. PMC6265504, F3

Caption: Regulative mechanisms of brain SIRT1 in metabolic homeostasis. Brain SIRT1 increases energy expenditure via the hypothalamic pituitary thyroid axis and increased sympathetic nerve activity in the adipose tissue. In addition, hormones, such as leptin, insulin, and ghrelin through brain SIRT1 to balance energy expenditure and energy intake. For example, SIRT1 in POMC neurons deacetylate Forkhead box protein O1 (FOXO1) to increase the insulin signal pathway.
